# microRNA 650
KEGG ortholog K17180
Symbol: MIR650

Functional classification
  KEGG Orthology (KO) > Brite Hierarchies > Protein families: signaling and cellular processes > Exosome
  KEGG Orthology (KO) > Brite Hierarchies > RNA family > Non-coding RNAs
  Exosome > Exosomal RNA > Exosomal RNA of renal carcinoma cells
  Non-coding RNAs > Small non-coding RNA > Micro RNA

Genes in model organisms
  Homo sapiens (human): MIR650

References
  Zhang X et al. MicroRNA-650 targets ING4 to promote gastric cancer tumorigenicity. Biochem Biophys Res Commun 395:275-80 (2010) PMID:20381459
